Organism: Arabidopsis thaliana
Source: PlantGSEA

Genes (34):
- atpI (ATP synthase CF0 A subunit)
- psaA (photosystem I P700 chlorophyll a apoprotein A1)
- ndhK (NADH dehydrogenase subunit K)
- rpoC1 (RNA polymerase beta' subunit)
- rpl16 (ribosomal protein L16)
- ndhJ (NADH dehydrogenase subunit J)
- psbT (photosystem II protein T)
- psbA (photosystem II protein D1)
- ndhD (NADH dehydrogenase subunit 4)
- psaC (photosystem I subunit VII)
- rbcL (ribulose-1,5-bisphosphate carboxylase/oxygenase large subunit)
- psbD (photosystem II protein D2)
- petA (cytochrome f)
- atpH (ATP synthase CF0 C subunit)
- ndhA (NADH dehydrogenase subunit 1)
- psaI (photosystem I subunit VIII)
- ndhH (NADH dehydrogenase subunit 7)
- accD (acetyl-CoA carboxylase beta subunit)
- ndhI (NADH dehydrogenase subunit I)
- ycf3 (photosystem I assembly protein Ycf3)
- rpoC2 (RNA polymerase beta'' subunit)
- cemA (envelope membrane protein)
- atpF (ATP synthase CF0 B subunit)
- psbC (photosystem II 44 kDa protein)
- ndhE (NADH dehydrogenase subunit 4L)
- ycf4 (photosystem I assembly protein Ycf4)
- rpl20 (ribosomal protein L20)
- rps15 (ribosomal protein S15)
- ndhG (NADH dehydrogenase subunit 6)
- psbB (photosystem II 47 kDa protein)
- psbH (photosystem II protein H)
- atpA (ATP synthase CF1 alpha subunit)
- rps2 (ribosomal protein S2)
- psbZ (photosystem II protein Z)

Set: ATIAS_0.3NETWORK_CLUSTER_4
Enriched GO terms: None  from  Atias et al. BMC Syst Biol. 2009; 3: 86
Collection: other
